Text mining of the figure suggests these Homo sapiens genes: CYLD, TANK, FADD, TNF, PELO, TRA, TRADD, IL2, DERA, MRAS

Caption: RIG-I-like receptor signaling pathway. The RIG-I-like pathway was analyzed to predict the probable targets taking part in immune system of the viral cells. MITA, NLRX1, IPS-1, and TRAF3 are the target protein genes selected based on their functions.(Source: KEGG pathway database)
Paper: Prediction of binding potential of natural leads against the prioritized drug targets of chikungunya and dengue viruses by computational screening. Ambika R. Keramagi, et al. 3 Biotech. 2018 Jun;8(6):274. PMC5971020, F1
Pathway figure: RIG-I-like receptor signaling pathway
